EC 1.3.7.3: phycoerythrobilin:ferredoxin oxidoreductase

Class: Oxidoreductases (EC 1.-.-.-) > Acting on the CH-CH group of donors (EC 1.3.-.-) > With an iron-sulfur protein as acceptor (EC 1.3.7.-)
Reaction catalysed:
- (3Z)-phycoerythrobilin + oxidized 2[4Fe-4S]-[ferredoxin] = 15,16-dihydrobiliverdin + reduced 2[4Fe-4S]-[ferredoxin] + 2 H(+)
Rhea reactions: (3Z)-phycoerythrobilin + oxidized 2[4Fe-4S]-[ferredoxin] = 15,16-dihydrobiliverdin + reduced 2[4Fe-4S]-[ferredoxin] + 2 H(+) (RHEA:22092)
Comments:
- Catalyzes the two-electron reduction of the C2 and C3(1) diene system of 15,16-dihydrobiliverdin.
- Specific for 15,16-dihydrobiliverdin.
- It has been proposed that this enzyme and EC 1.3.7.2 function as a dual enzyme complex in the conversion of biliverdin IXalpha into phycoerythrobilin.

Swiss-Prot proteins (22 in 22 organisms):
- Gloeobacter violaceus (strain ATCC 29082 / PCC 7421): pebB (Q7NL65)
- Guillardia theta (strain CCMP2712) (Cryptophyte): PEBB (A0A0C3T8M7)
- Microchaete diplosiphon (Fremyella diplosiphon): pebB (Q6UR87)
- Nostoc punctiforme (strain ATCC 29133 / PCC 73102): pebB (Q93TM8)
- Parasynechococcus marenigrum (strain WH8102): pebB (Q7U4P6)
- Prochlorococcus marinus (strain AS9601): pebB (A2BTH3)
- Prochlorococcus marinus (strain MIT 9211): pebB (A9BCT2)
- Prochlorococcus marinus (strain MIT 9215): pebB (A8G797)
- Prochlorococcus marinus (strain MIT 9301): pebB (A3PF82)
- Prochlorococcus marinus (strain MIT 9303): pebB (A2CBW9)
- Prochlorococcus marinus (strain MIT 9312): pebB (Q318F0)
- Prochlorococcus marinus (strain MIT 9313): pebB (Q7V585)
- Prochlorococcus marinus (strain MIT 9515): pebB (A2BYX5)
- Prochlorococcus marinus (strain NATL1A): pebB (A2C538)
- Prochlorococcus marinus (strain NATL2A): pebB (Q46IM1)
- Prochlorococcus marinus (strain SARG / CCMP1375 / SS120): pebB (Q9K4U5)
- Prochlorococcus marinus subsp. pastoris (strain CCMP1986 / NIES-2087 / MED4): pebB (Q93SN7)
- Synechococcus sp. (strain CC9311): pebB (Q0ICV5)
- Synechococcus sp. (strain CC9902): pebB (Q3AUU4)
- Synechococcus sp. (strain RCC307): pebB (A5GVQ6)
- Synechococcus sp. (strain WH8020): pebB (Q02190)
- Trichodesmium erythraeum (strain IMS101): pebB (Q10UW6)
